Regulon: IscR regulon
Species: Pseudoalteromonas haloplanktis TAC125
Database: RegPrecise 3
Biological process: Iron-sulfur cluster biogenesis
Effector: Iron-sulfur cluster redox state
Regulator family: Rrf2
Regulator locus tag: PSHAa2672
Regulog: IscR - Alteromonadales
Regulator type: Transcription factor
Regulation mode: activator (repressor)
Size: 11 genes in 4 operons
Method: comparative genomics reconstruction; positions are relative to the first gene's start codon

Regulated operons:
- ydhD. Site: ATTGTTGAGTATTCTACTCAAGTTT at -163 (score 5.3). Genes: ydhD (PSHAa1216): Probable monothiol glutaredoxin ydhD.
- iscR-iscS-iscU-iscA-hscB-hscA-fdx. Sites: ATACTTGACTAAATTACTCAGGTAA at -157 (score 7.3); ATACTTGAGTAAAACACTCAGGTAT at -117 (score 7); ATACTTGACTAATTTACTCTGGTAA at -58 (score 7). Genes: iscR (PSHAa2672): Iron-sulfur cluster regulator IscR; iscS (PSHAa2671): Cysteine desulfurase (EC 2.8.1.7), IscS subfamily; iscU (PSHAa2670): Iron-sulfur cluster assembly scaffold protein IscU; iscA (PSHAa2669): Iron binding protein IscA for iron-sulfur cluster assembly; hscB (PSHAa2668): Chaperone protein HscB; hscA (PSHAa2667): Chaperone protein HscA; fdx (PSHAa2666): ferredoxin, 2Fe-2S type, ISC system.
- erpA. Site: ATACTTGATTAAAACACTCGGGTAT at -62 (score 6.9). Genes: erpA (PSHAa2251): ErpA, essential respiratory protein A / probable iron binding protein from the HesB_IscA_SufA family.
- nfuA-CPS_0221. Site: GTATCCGAGTAATTTAGTCAAGTAT at -35 (score 6). Genes: nfuA (PSHAa2860): NfuA Fe-S protein maturation; CPS_0221 (PSHAa2861): Conserved hypothetical protein.
